Organism: Homo sapiens
Source: DisGeNet, disease

Members (2):
1. HADHA, HADHB

Category: Trifunctional Protein Deficiency With Myopathy And Neuropathy